Regulon: Cobalamin regulon
Species: Xanthobacter autotrophicus Py2
Database: RegPrecise 3
Biological process: Cobalamin biosynthesis
Effector: Adenosylcobalamin
Regulator family: RF00174
Regulog: Cobalamin - Rhizobiales
Regulator type: RNA regulatory element
Size: 15 genes in 3 operons
Method: comparative genomics reconstruction; positions are relative to the first gene's start codon

Regulated operons:
Operon cbtB-cbtA-cobU-btuR-cbiP
  Element: ATAGTCGTCCCGTCG... at -243 (score 121.8)
  cbtB (Xaut_3774): Putative cobalt transporter, subunit CbtB
  cbtA (Xaut_3775): Predicted cobalt transporter CbtA
  cobU (Xaut_3776): Adenosylcobinamide-phosphate guanylyltransferase (EC 2.7.7.62)
  btuR (Xaut_3777): Cob(I)alamin adenosyltransferase (EC 2.5.1.17)
  cbiP (Xaut_3778): Cobyric acid synthase
Operon cfrX-cobW-cobN-cobG-cbiC-cbiL-cbiH
  Element: CTTTAGTGCCCCTGT... at -280 (score 113)
  cfrX (Xaut_3288): Predicted metal-binding protein
  cobW (Xaut_3287): CobW GTPase involved in cobalt insertion for B12 biosynthesis
  cobN (Xaut_3286): CobN component of cobalt chelatase involved in B12 biosynthesis
  cobG (Xaut_3285): Cobalamin biosynthesis protein CobG
  cbiC (Xaut_3284): Cobalt-precorrin-8x methylmutase (EC 5.4.1.2)
  cbiL (Xaut_3283): Cobalt-precorrin-2 C20-methyltransferase (EC 2.1.1.130)
  cbiH (Xaut_3282): Cobalt-precorrin-3b C17-methyltransferase
Operon cbtC-Xaut_0421-btuB
  Element: CTGCTGCAAAGGCAC... at -264 (score 89.9)
  cbtC (Xaut_0420): Predicted cobalt transporter CbtC
  Xaut_0421: hypothetical protein
  btuB (Xaut_0422): Cobalamin specific TonB-dependent receptor
